Organism: Sorghum bicolor (Sorghum) (Sorghum vulgare)

Sub-pathway: L-ornithine and N-acetyl-L-glutamate from L-glutamate and N(2)-acetyl-L-ornithine (cyclic)
Step 1 of 1: Arginine biosynthesis bifunctional protein ArgJ, chloroplastic, gene Sb01g039230, UniProt C5WPC2, EC 2.3.1.35, 2.3.1.1
  N(2)-acetyl-L-ornithine + L-glutamate = N-acetyl-L-glutamate + L-ornithine [RHEA:15349]
  L-glutamate + acetyl-CoA = N-acetyl-L-glutamate + CoA + H(+) [RHEA:24292]
  Location: Plastid, chloroplast
  Function: Catalyzes two activities which are involved in the cyclic version of arginine biosynthesis: the synthesis of acetylglutamate from glutamate and acetyl-CoA, and of ornithine by transacetylation between acetylornithine and glutamate.
  Evidence for the pathway: by sequence model

Sub-pathway: N(2)-acetyl-L-ornithine from L-glutamate
Step 1 of 4: Arginine biosynthesis bifunctional protein ArgJ, chloroplastic, gene Sb01g039230, UniProt C5WPC2, EC 2.3.1.35, 2.3.1.1
  N(2)-acetyl-L-ornithine + L-glutamate = N-acetyl-L-glutamate + L-ornithine [RHEA:15349]
  L-glutamate + acetyl-CoA = N-acetyl-L-glutamate + CoA + H(+) [RHEA:24292]
  Location: Plastid, chloroplast
  Evidence for the pathway: by sequence model

Pathway: L-arginine biosynthesis (amino-acid biosynthesis) in Sorghum bicolor (Sorghum) (Sorghum vulgare).
